MNXR147615: deoxycytidine kinase

Reaction: H(+) (MNXM1) + dCMP (MNXM266) + a nucleoside diphosphate (MNXM735701) = 2'-deoxycytidine (MNXM704) + a nucleoside triphosphate (MNXM729014)
Mass and charge balanced.
Compounds:
- H(+) (MNXM1; mnx:PROTON), H, charge 1, SMILES [H+]
- dCMP (MNXM266; chebi:57566), C9H12N3O7P, charge -2, SMILES NC1=NC(=O)N([C@H]2C[C@H](O)[C@@H](COP(=O)([O-])[O-])O2)C=C1
- a nucleoside diphosphate (MNXM735701; metacycM:Nucleoside-Diphosphates), C5H7O9P2*2, charge -3, SMILES [*][C@@H]1[C@H](O)[C@@H](COP(=O)([O-])OP(=O)([O-])[O-])O[C@H]1[*]
- 2'-deoxycytidine (MNXM704; chebi:15698), C9H13N3O4, charge 0, SMILES NC1=NC(=O)N([C@H]2C[C@H](O)[C@@H](CO)O2)C=C1
- a nucleoside triphosphate (MNXM729014; metacycM:Nucleoside-Triphosphates), C5H7O12P3*2, charge -4, SMILES [*][C@@H]1[C@H](O)[C@@H](COP(=O)([O-])OP(=O)([O-])OP(=O)([O-])[O-])O[C@H]1[*]
EC numbers: 2.7.1.74 (deoxycytidine kinase)

The same reaction in each source database:
- MetaCyc DEOXYCYTIDINE-KINASE-RXN: 2'-deoxycytidine + a nucleoside triphosphate => dCMP + a nucleoside diphosphate + H+
